T-cell death during HIV-1 infection
T-Cell Signaling in HIV-1 Infection. Wasim Abbas, et al. Open Virol J. 2013;7:57-71. PMC3751038, F2

T-cell death during HIV-1 infection. A) Death associated with gp120 binding to CD4 or CCR5. After binding of gp120 to CD4 or CCR5, it activates intracellular signaling pathways that increase CD4+ T-cell susceptibility to Fas-mediated apoptosis. B) Extracellular Nef interacts with CXCR4 surface receptors and induces apoptosis. C) Nef directly stimulates TCR-CD3 complex and upregulates Fas and FasL expression while also inhibiting the antiapoptotic proteins Bcl-2 family. D) Endogenous Nef and Tat upregulate Fas/FasL and induces apoptosis through caspase-8 pathway. E) Tat and Vpr inhibit Bcl-2 and Bcl-xL, and increase mitochondria dysfunctions. Vpr targets the mitochondrial permeability transition pore complex (PTPC) and causes loss of membrane potential, release of cytochrome c, and the activation of caspase-9 and caspase-3. F) Vpr arrests cells at the G2 phase of the cell cycle that results in apoptosis.

Text mining of the figure suggests these Homo sapiens genes: CD4, FAS, CXCR4, FADD, BID, BAX
